MNXR152202: Murein D,D-endopeptidase (murein4px4px4p) (periplasm)

Reaction: Three disacharide linked murein units (tetrapeptide crosslinked tetrapeptide (A2pm->D-ala) & tetrapeptide corsslinked tetrapeptide (A2pm->D-ala)) (middle of chain) (MNXM1107894) + H2O (WATER) = three disacharide linked murein units (tetrapeptide crosslinked tetrapeptide (A2pm->D-ala), one uncrosslinked tetrapaptide) (middle of chain) (MNXM87122)
Mass and charge balanced.
Compounds:
- Three disacharide linked murein units (tetrapeptide crosslinked tetrapeptide (A2pm->D-ala) & tetrapeptide corsslinked tetrapeptide (A2pm->D-ala)) (middle of chain) (MNXM1107894; biggM:murein4px4px4p), C111H167N21O58, charge -6, SMILES CC(=O)NC1=COC(CO)C2OC3OC(CO)C(OC4OC(CO)C5OC6OC(CO)C(OC7OC(CO)C(OC8OC(CO)C(O)C(O)C8NC(C)=O)C(OC(C)C(=O)NC(C)C(=O)NC(CCC(=O)[O-])C(=O)NC(CCCC([NH3+])C(=O)[O-])C(=O)NC(C)C(=O)NC(C(=O)[O-])CCCC(NC(=O)C(CCC(=O)[O-])NC(=O)C(C)NC(=O)C(C)OC5C4NC(C)=O)C(=O)NC(C)C(=O)NC(C(=O)[O-])CCCC(C(=O)NC(C)C(=O)[O-])NC(=O)C(CCC(=O)[O-])NC(=O)C(C)NC(=O)C(C)OC12)C7NC(C)=O)C(O)C6NC(C)=O)C(O)C3NC(C)=O
- H2O (WATER; mnx:WATER), H2O, charge 0, SMILES [H]O[H]
- three disacharide linked murein units (tetrapeptide crosslinked tetrapeptide (A2pm->D-ala), one uncrosslinked tetrapaptide) (middle of chain) (MNXM87122; metacycM:CPD0-2266), C111H169N21O59, charge -6, SMILES CC(=O)NC1=COC(CO)C2OC3OC(CO)C(OC4OC(CO)C(OC5OC(CO)C(OC6OC(CO)C(OC7OC(CO)C(O)C(O)C7NC(C)=O)C(OC(C)C(=O)NC(C)C(=O)NC(CCC(=O)[O-])C(=O)NC(CCCC([NH3+])C(=O)[O-])C(=O)NC(C)C(=O)[O-])C6NC(C)=O)C(O)C5NC(C)=O)C(OC(C)C(=O)NC(C)C(=O)NC(CCC(=O)[O-])C(=O)NC(CCCC([NH3+])C(=O)[O-])C(=O)NC(C)C(=O)NC(C(=O)[O-])CCCC(C(=O)NC(C)C(=O)[O-])NC(=O)C(CCC(=O)[O-])NC(=O)C(C)NC(=O)C(C)OC12)C4NC(C)=O)C(O)C3NC(C)=O

The same reaction in each source database:
- BiGG MDDEP4pp (Murein D,D-endopeptidase (murein4px4px4p) (periplasm)): Three disacharide linked murein units (tetrapeptide crosslinked tetrapeptide (A2pm->D-ala), one uncrosslinked tetrapaptide) (middle of chain) = H2O H2O + Three disacharide linked murein units (tetrapeptide crosslinked tetrapeptide (A2pm->D-ala) & tetrapeptide corsslinked tetrapeptide (A2pm->D-ala)) (middle of chain)
